Role of sphingolipid associated loci in major sphingolipid metabolic pathways
Integrating lipidomics and genomics: emerging tools to understand cardiovascular diseases. Rubina Tabassum, et al. Cell Mol Life Sci. 2021;78(6):2565-2584. PMC8004487, F3

Role of sphingolipid associated loci in major sphingolipid metabolic pathways. Most of the sphingolipid associated loci contain genes that code for enzymes (highlighted in red font) involved in sphingolipid metabolic pathways. SGPP1 codes for a S1P phosphatase that catalyzes the degradation of sphingosine-1-P to sphingosine to facilitate ceramides synthesis catalyzed by ceramide synthases (CERS1-6) including CERS4 and CERS6. SPTLC3 gene encodes a subunit of the serine palmitoyltransferase complex which catalyzes the rate-limiting step of de novo pathway in sphingolipid biosynthesis. FADS1-2-3 locus encodes enzymes that regulate the desaturation of fatty acids and have important role in generation of unsaturated ceramides. GLTPD2 codes for glycolipid transfer protein domain-containing protein 2 and has putative role in transfer of ceramide-1-phosphate

Candidate Homo sapiens genes, from OCR of the figure and alias matching: SPTLC3, SGPP1, CERS4, CERS6, GLTPD2
